Grap2: innate immunity interactions
Curated in InnateDB. Organism: Mus musculus.

- CBL interacts with Grap2 (physical association). pull down, T cell, T-lymphocyte cell line, PMID 19523899
- CD2AP interacts with Grap2 (physical association). pull down, T cell, T-lymphocyte cell line, PMID 19523899
- Grap2 interacts with DNM2 (physical association). pull down, T cell, T-lymphocyte cell line, PMID 19523899
- Grap2 interacts with LCP2 (physical association). mass spectrometry studies of complexes, PMID 12773374; pull down, T cell, T-lymphocyte cell line, PMID 19523899
- Lcp2 interacts with Grap2 (physical association). anti tag coimmunoprecipitation, B cell, B-lymphoma cell line, PMID 15668918
- PTPN23 interacts with Grap2 (physical association). pull down, T cell, T-lymphocyte cell line, PMID 19523899
- USP8 interacts with Grap2 (physical association). pull down, PMID 12176364; pull down, T cell, T-lymphocyte cell line, PMID 19523899